Organism: Homo sapiens
Source: Lambert2018, tfcat annot

Members (5):
ATOH8, NPAS3, TBPL1, TRPS1, ZIC4

Category: DNA-Binding: sequence-specific;Other;TF Gene Candidate